EC 3.7.1.24: 2,4-diacetylphloroglucinol hydrolase (BRENDA)

Protein:
- Mycobacteroides abscessus, Mycobacteroides abscessus 103, Pseudomonas fluorescens, Pseudomonas fluorescens LRB3W1 [Zhang 2015, Someya 2007]
- A0A125SE96; Pseudomonas brassicacearum, Pseudomonas brassicacearum BIM B-446 [Mandryk-Litvinkovich 2017]
- F2KGR4 (gene PSEBR_a2324); Pseudomonas brassicacearum, Pseudomonas brassicacearum NFM421 [Ortet 2011]
- phlG (A0A2C9EVE6) (gene phlG); Pseudomonas fluorescens, Pseudomonas fluorescens CHA0 [Bottiglieri 2006]
- phlG (F7J5X9) (gene phlG); Pseudomonas sp. [Saitou 2012]
- phlG (Q4K423); Pseudomonas fluorescens [Frank 2014]
- phlG (Q4K423) (gene phlG); Pseudomonas fluorescens, Pseudomonas fluorescens Pf-5 [He 2010]
- Q4JIX4; Pseudomonas fluorescens, Pseudomonas fluorescens 2P24 [Yan 2017]

Reaction and mechanism:
- 2,4-diacetylphloroglucinol + H2O = 2-acetylphloroglucinol + acetate (catalytic reaction mechanism, overview. A water molecule, bound by the zinc, is responsible for initiating the CĀC bond cleavage reaction through nucleophilic attack at the acyl carbonyl carbon atom); Pseudomonas fluorescens [Frank 2014]
- 2,4-diacetylphloroglucinol + H2O = 2-acetylphloroglucinol + acetate (cleavage of the 2,4-diacetylphloroglucinol C-C bond proceeds via nucleophilic attack by a water molecule, which is coordinated by a zinc ion. Residues Tyr121, Tyr229, and Asn132, which are predicted to be hydrogen-bonded to the hydroxyl groups and unhydrolyzed acetyl group, can finely tune and position the bound substrate in a reactive orientation, catalytic reaction mechanism, overview); Pseudomonas fluorescens [He 2010]

Natural substrates and products:
- 2,4-diacetylphloroglucinol + H2O -> 2-acetylphloroglucinol + acetate; Pseudomonas sp., Pseudomonas fluorescens, Pseudomonas fluorescens Pf-5, Pseudomonas fluorescens 2P24, Pseudomonas fluorescens LRB3W1, Pseudomonas brassicacearum, Pseudomonas brassicacearum BIM B-446 [Saitou 2012, He 2010, Frank 2014, Yan 2017, Someya 2007, Mandryk-Litvinkovich 2017]
- 2,4-diacetylphloroglucinol + H2O -> 2-acetylphloroglucinol + acetate (degradation of 2,4-diacetylphloroglucinol catalyzed by PhlG plays an insignificant role in 2,4-diacetylphloroglucinol tolerance but contributes to bacterial growth advantages under carbon/nitrogen starvation conditions); Pseudomonas fluorescens, Pseudomonas fluorescens 2P24 [Yan 2017]
- 2,4-diacetylphloroglucinol + H2O -> 2-acetylphloroglucinol + acetate (the enzyme functions as a hydrolase specifically degrades 2,4-diacetylphloroglucinol, DAPG, to equimolar amounts of mildly toxic monoacetylphloroglucinol (MAPG) and acetate); Pseudomonas fluorescens, Pseudomonas fluorescens CHA0 [Bottiglieri 2006]

Substrates and products:
- the PhlG enzyme does not degrade other compounds with structures similar to diacetylphloroglucinol, such as monoacetylphloroglucinol and triacetylphloroglucinol, or salicylate, and 2,6-dihydroxyacetophenone, suggesting strict substrate specificity; Pseudomonas fluorescens, Pseudomonas fluorescens CHA0 [Bottiglieri 2006]
- 2,4-diacetylphloroglucinol + H2O -> 2-acetylphloroglucinol + acetate; Pseudomonas fluorescens, Pseudomonas fluorescens CHA0 [Bottiglieri 2006]
- 2,4-diacetylphloroglucinol + H2O -> 2-acetylphloroglucinol + acetate (2,4-diacetylphloroglucinol hydrolase catalyzes hydrolytic C-C bond cleavage, cleaving one of the C-C bonds linking the acetyl groups to the phenolic ring, of the antibiotic 2,4-diacetylphloroglucinol to form monoacetylphloroglucinol, a rare class of reactions in chemistry and biochemistry, strict substrate specificity, no degradation of other compounds of similar structure such as monoacetylphloroglucinol and triacetylphloroglucinol); Pseudomonas fluorescens, Pseudomonas fluorescens Pf-5 [He 2010]
- 2,4-diacetylphloroglucinol + H2O -> 2-acetylphloroglucinol + acetate (2,4-diacetylphloroglucinol i.e. 1,1'-(2,4,6-trihydroxybenzene-1,3-diyl)diethan-1-one); Pseudomonas brassicacearum, Pseudomonas brassicacearum BIM B-446 [Mandryk-Litvinkovich 2017]
- 2,4-diacetylphloroglucinol + H2O -> 2-acetylphloroglucinol + acetate (modeling of a theoretical transition state for the substrate hydrolysis into the active site revealing that a water molecule, bound by the zinc, can be responsible for initiating the C-C bond cleavage reaction through nucleophilic attack at the acyl carbonyl carbon atom. Residue Asn132 in Phlg is thought to make a hydrogen bond to the acyl group of the native substrate in the enzyme. Tyr121 is thought to hydrogen bond to the phenol group in the 1-position of the aromatic ring between the two acetyl groups in the substrate); Pseudomonas fluorescens [Frank 2014]

Metals and ions:
- the enzyme has a 168HXHXD172 metal binding motif. Poor effects on enzyme activity by Ca2+, Ni2+, Fe3+, Zn2+, and Mg2+; Pseudomonas sp. [Saitou 2012]
- Co2+ (specifically and significantly activates the enzyme, shows a hyperbolic saturation curve in the micromolar range, binding to the enzyme might induce a conformational change that increases the catalytic effect of Zn2+ or might forma a distinct catalytic site besides that for Zn2+); Pseudomonas sp. [Saitou 2012]
- Zn2+ (a Zn-dependent C-C hydrolase, bound in the active site, chelated by four amino acid side-chains, His270, His129, Glu274 and Glu160, might also have structural role in Phlg); Pseudomonas fluorescens [Frank 2014]
- Zn2+ (a Zn-dependent C-C hydrolase, the metal ion may play an essential role in catalysis and is identified as bound inside the hydrophobic/amphiphilic pocket, coordinated by His129(beta5), Glu160(beta6), His270(alpha10), Glu274(alpha10), and a water molecule with pentagonal bipyramidal coordination geometry. It may play an important structural role in stabilizing the PhlG catalytic domain by holding the strands beta5 and beta6 and the helix alpha10 together); Pseudomonas fluorescens [He 2010]
- Zn2+ (a zinc hydrolase, located at the bottom of a deep narrow pocket of the enzyme molecule, coordinated by H129, E160, H270, and E274); Pseudomonas sp. [Saitou 2012]

Activators (+):
- no effect on enzyme activity by 2,2-dipyridine, 8-hydroxyquinoline, 1,1-phenanthroline, tiron, and EDTA; Pseudomonas sp. [Saitou 2012]

Inhibitors (-):
- no inhibition by 2-hydroxyacetophenone and 4-hydroxyacetophenone. No effect on enzyme activity by 2,2-dipyridine, 8-hydroxyquinoline, 1,1-phenanthroline, tiron, and EDTA; Pseudomonas sp. [Saitou 2012]
- no inhibition by monoacetylphloroglucinol, triacetylphloroglucinol, or salicylate; Pseudomonas fluorescens [Bottiglieri 2006]
- Cu2+ (slight inhibition); Pseudomonas sp. [Saitou 2012]
- diethyldicarbonate (60% inhibition at 0.5 mM); Pseudomonas sp. [Saitou 2012]
- monoacetylphloroglucinol (competitive inhibition); Pseudomonas sp. [Saitou 2012]
- pyoluteorin (strong inhibition of the enzyme, another antifungal compound produced by the bacterium); Pseudomonas fluorescens [Bottiglieri 2006]

Ki:
- 0.087 mM for monoacetylphloroglucinol (recombinant enzyme, pH 7.0, 25°C); Pseudomonas sp. [Saitou 2012]

KM:
- 0.024 mM for 2,4-diacetylphloroglucinol (recombinant enzyme, pH 7.0, 25°C); Pseudomonas sp. [Saitou 2012]
- 0.041 mM for 2,4-diacetylphloroglucinol (recombinant mutant E160A, pH 7.1, 25°C); Pseudomonas fluorescens [He 2010]
- 0.042 mM for 2,4-diacetylphloroglucinol (recombinant mutant E274A, pH 7.1, 25°C); Pseudomonas fluorescens [He 2010]
- 0.14 mM for 2,4-diacetylphloroglucinol (recombinant enzyme, pH 7.0, 30°C); Pseudomonas fluorescens [Bottiglieri 2006]
- 0.18 mM for 2,4-diacetylphloroglucinol (recombinant mutant H214Q, pH 7.1, 25°C); Pseudomonas fluorescens [He 2010]
- 0.242 mM for 2,4-diacetylphloroglucinol (recombinant mutant Y121A, pH 7.1, 25°C); Pseudomonas fluorescens [He 2010]
- 0.268 mM for 2,4-diacetylphloroglucinol (recombinant mutant Y229F, pH 7.1, 25°C); Pseudomonas fluorescens [He 2010]
- 0.272 mM for 2,4-diacetylphloroglucinol (recombinant wild-type enzyme, pH 7.1, 25°C); Pseudomonas fluorescens [He 2010]
- 0.32 mM for 2,4-diacetylphloroglucinol (recombinant mutant H214A, pH 7.1, 25°C); Pseudomonas fluorescens [He 2010]
- 0.61 mM for 2,4-diacetylphloroglucinol (recombinant mutant N132A, pH 7.1, 25°C); Pseudomonas fluorescens [He 2010]
- 0.873 mM for 2,4-diacetylphloroglucinol (recombinant mutant Y229A, pH 7.1, 25°C); Pseudomonas fluorescens [He 2010]

kcat:
- 0.000026 s-1 for 2,4-diacetylphloroglucinol (recombinant mutant E274A, pH 7.1, 25°C); Pseudomonas fluorescens [He 2010]
- 0.000081 s-1 for 2,4-diacetylphloroglucinol (recombinant mutant E160A, pH 7.1, 25°C); Pseudomonas fluorescens [He 2010]
- 0.05 s-1 for 2,4-diacetylphloroglucinol (recombinant mutant Y121A, pH 7.1, 25°C); Pseudomonas fluorescens [He 2010]
- 0.21 s-1 for 2,4-diacetylphloroglucinol (recombinant mutant Y229A, pH 7.1, 25°C); Pseudomonas fluorescens [He 2010]
- 0.58 s-1 for 2,4-diacetylphloroglucinol (recombinant mutant H214Q, pH 7.1, 25°C); Pseudomonas fluorescens [He 2010]
- 0.74 s-1 for 2,4-diacetylphloroglucinol (recombinant mutant N132A, pH 7.1, 25°C); Pseudomonas fluorescens [He 2010]
- 1.4 s-1 for 2,4-diacetylphloroglucinol (recombinant mutants Y229F and H214A, pH 7.1, 25°C); Pseudomonas fluorescens [He 2010]
- 33 s-1 for 2,4-diacetylphloroglucinol (recombinant enzyme, pH 7.0, 30°C); Pseudomonas fluorescens [Bottiglieri 2006]
- 4.7 s-1 for 2,4-diacetylphloroglucinol (recombinant wild-type enzyme, pH 7.1, 25°C); Pseudomonas fluorescens [He 2010]
- 5.8 s-1 for 2,4-diacetylphloroglucinol (recombinant enzyme, pH 7.0, 25°C); Pseudomonas sp. [Saitou 2012]

kcat/KM:
- 0.00062 mM-1 s-1 for 2,4-diacetylphloroglucinol (recombinant mutant E274A, pH 7.1, 25°C); Pseudomonas fluorescens [He 2010]
- 0.002 mM-1 s-1 for 2,4-diacetylphloroglucinol (recombinant mutant E160A, pH 7.1, 25°C); Pseudomonas fluorescens [He 2010]
- 0.21 mM-1 s-1 for 2,4-diacetylphloroglucinol (recombinant mutant Y121A, pH 7.1, 25°C); Pseudomonas fluorescens [He 2010]
- 1.1 mM-1 s-1 for 2,4-diacetylphloroglucinol (recombinant mutant Y229A, pH 7.1, 25°C); Pseudomonas fluorescens [He 2010]
- 1.2 mM-1 s-1 for 2,4-diacetylphloroglucinol (recombinant mutant N132A, pH 7.1, 25°C); Pseudomonas fluorescens [He 2010]
- 17 mM-1 s-1 for 2,4-diacetylphloroglucinol (recombinant wild-type enzyme, pH 7.1, 25°C); Pseudomonas fluorescens [He 2010]
- 3.3 mM-1 s-1 for 2,4-diacetylphloroglucinol (recombinant mutant H214Q, pH 7.1, 25°C); Pseudomonas fluorescens [He 2010]
- 4.3 mM-1 s-1 for 2,4-diacetylphloroglucinol (recombinant mutant H214A, pH 7.1, 25°C); Pseudomonas fluorescens [He 2010]
- 5.2 mM-1 s-1 for 2,4-diacetylphloroglucinol (recombinant mutant Y229F, pH 7.1, 25°C); Pseudomonas fluorescens [He 2010]

Specific activity:
- 9.1 µmol/min/mg (purified recombinant enzyme, pH 7.0, 25°C); Pseudomonas sp. [Saitou 2012]

Function:
- the enzyme structure, PDB ID 3HWP, is used for a homology model of phloretin hydrolase, Phy, EC 3.7.1.4, from Eubacterium ramulus. Active site structure of the enzyme Phlg, overview; Pseudomonas fluorescens [Frank 2014]
- three-dimensional structure analysis: the overall structure includes a small N-terminal domain mainly involved in dimerization and a C-terminal domain of Bet v1-like fold, which distinguishes enzyme PhlG from the classical alpha/beta-fold hydrolases. A dumbbell-shaped substrate access tunnel was identified to connect a narrow interior amphiphilic pocket to the exterior solvent. The tunnel is likely to undergo a significant conformational change upon substrate binding to the active site, computational docking studies; Pseudomonas fluorescens [He 2010]
- evolution (both phloretin hydrolase, EC 3.7.1.4, and 2,4-diacetylphloroglucinol hydrolase show no sequence similarity to other known C-C hydrolase enzymes and contain no motifs typical of the alpha/beta-hydrolase-fold superfamily); Pseudomonas fluorescens [Bottiglieri 2006]
- evolution (the C-C hydrolase enzyme exhibits a Bet v1-like fold rather than the alpha/beta hydrolase fold common to C-C hydrolases); Pseudomonas fluorescens [Frank 2014]
- evolution (the PhlG protein from Mycobacterium abscessus 103 (mPhlG), which shares 30% sequence identity with phloretin hydrolase from Eubacterium ramulus and 38% sequence identity with 2,4-diacetylphloroglucinol hydrolase from Pseudomonas fluorescens Pf-5, is a putative carbon-carbon bond hydrolase); Mycobacteroides abscessus [Zhang 2015]
- evolution (the amino acid sequence of PhlG displays 25-37% sequence identity to several hypothetical proteins and the phloretin hydrolase (EC 3.7.1.4) from Eubacterium ramulus. Neither PhlG nor phloretin hydrolase possess sequence homology to other C-C bond-cleaving hydrolases or motifs typical of the alpha/beta hydrolase family, suggesting these two enzymes belong to a distinct hydrolase family, the enzyme structure with a Bet v1-like fold also distinguishes PhlG from the classical alpha/beta-fold hydrolases. PhlG is a hydrolase whose catalytic domain belongs to the Bet v1-like fold and belongs to another family within the Bet v1-like superfamily. The most important characteristic of Bet v1-like proteins is the presence of an interior hydrophobic/amphiphilic pocket accessible to the exterior, present in the C-terminal domain of PhlG); Pseudomonas fluorescens [He 2010]
- malfunction (2,4-diacetylphloroglucinol added to cultures of a DAPG-negative DELTAphlA mutant of strain CHA0 is completely degraded, and MAPG is temporarily accumulated. In contrast, 2,4-diacetylphloroglucinol is not degraded in cultures of a DELTAphlA/DELTAphlG double mutant); Pseudomonas fluorescens [Bottiglieri 2006]
- malfunction (mutation of His123, His251, Glu154 and Glu255 (conserved zinc binding residues) results in variants that are either poorly expressed, or of much reduced activity. Mutation of Tyr115 and His203, thought to bind the phenol groups in the 1-and 3-positions of the phloroglucinol ring respectively, results in variants of 15fold reduced activity and an inactive variant); Pseudomonas fluorescens [Frank 2014]
- metabolism (2,4-diacetylphloroglucinol is produced as an antifungal compound by the plant-root associated bacterium); Pseudomonas brassicacearum [Ortet 2011]
- metabolism (the potent antimicrobial compound 2,4-diacetylphloroglucinol is a major determinant of biocontrol activity of plant-beneficial Pseudomonas fluorescens CHA0 against root diseases caused by fungal pathogens); Pseudomonas fluorescens [Bottiglieri 2006]
- physiological function (2,4-diacetylphloroglucinol is produced by Pseudomonas fluorescens an antibiotic that represses the growth of pathogenic microorganisms in the rhizosphere of host plants, the diacetylphloroglucinol hydrolase is a key compound in the biocontrol of Pseudomonas fluorescens); Pseudomonas sp. [Saitou 2012]
- physiological function (enzymatic production of the antifungal compound 2,4-diacetylphloroglucinol inhibits the growth of Fusarium oxysporum f. sp. lycopersici, and controls Fusarium wilt of tomato caused by Fusarium oxysporum f. sp. lycopersici); Pseudomonas fluorescens [Someya 2007]
- physiological function (the enzyme contributes to bacterial growth advantages under carbon/nitrogen starvation conditions); Pseudomonas fluorescens [Yan 2017]
- physiological function (the hydrolase is required for specific degradation of the antifungal compound 2,4-diacetylphloroglucinol in the biocontrol agent Pseudomonas fluorescens CHA0, it catalyzes the conversion of the potent antibiotic DAPG to less-toxic MAPG, with a high specificity for its substrate); Pseudomonas fluorescens [Bottiglieri 2006]
- physiological function (the pathway-specific regulator PhlH modulates 2,4-diacetylphloroglucinol levels by controlling the expression of 2,4-diacetylphloroglucinol hydrolase PhlG in response to 2,4-diacetylphloroglucinol and monoacetylphloroglucinol. Since 2,4-diacetylphloroglucinol biosynthesis imposes a metabolic burden on biocontrol pseudomonads, it is expected that the fine regulation of phlG by PhlH offers a way to dynamically modulate the metabolic loads attributed to 2,4-diacetylphloroglucinol production); Pseudomonas fluorescens [Yan 2017]

Expression:
- gene phlG expression regulation study, overview; Pseudomonas fluorescens [Bottiglieri 2006]
- down-regulated (expression of gene phlG is not influenced by the substrate 2,4-diacetylphloroglucinol or the degradation product monoacetylphloroglucinol but is subject to positive control by the GacS/GacA two-component system and to negative control by the pathway-specific regulators PhlF and PhlH); Pseudomonas fluorescens [Bottiglieri 2006]
- down-regulated (the pathway-specific regulator PhlH represses the phlG gene expression in vivo.Repressed expression of phlG is dependent on the interaction between PhlH and the palindromic sequence within the phlG promoter region); Pseudomonas fluorescens [Yan 2017]
- down-regulated (the transcriptional regulator PhlH represses the expression of the enzyme); Pseudomonas fluorescens [Yan 2017]
- up-regulated (at 8 h after inoculation, 0.1 mM 2,4-diacetylphloroglucinol has an about 8fold induction of enzyme expression, whereas 0.1 mM monoacetylphloroglucinol has about 2fold induction of enzyme expression); Pseudomonas fluorescens [Yan 2017]

Variants:
- construction of the DELTAphlG mutant CHA1091 and DELTAphlA/DELTAphlG double mutant; Pseudomonas fluorescens [Bottiglieri 2006]
- mutation of His123, His251, Glu154 and Glu255 (conserved zinc binding residues) results in variants that are either poorly expressed, or of much reduced activity. Mutation of Tyr115 and His203, thought to bind the phenol groups in the 1-and 3-positions of the phloroglucinol ring respectively, results in variants of 15fold reduced activity and an inactive variant; Pseudomonas fluorescens [Frank 2014]
- E160A (site-directed mutagenesis, almost inactive enzyme); Pseudomonas fluorescens [Frank 2014]
- E160A (site-directed mutagenesis, the mutation of the zinc binding residue leads to reduced activity compared to the wild-type enzyme); Pseudomonas fluorescens [He 2010]
- E274A (site-directed mutagenesis, a mutant of very low activity); Pseudomonas fluorescens [Frank 2014]
- E274A (site-directed mutagenesis, the mutation of the zinc binding residue leads to reduced activity compared to the wild-type enzyme); Pseudomonas fluorescens [He 2010]
- H214A (site-directed mutagenesis, mutation of a polar residue that is predicted to form hydrogen bond with the polar groups of the substrate, the mutant shows reduced activity compared to the wild-type enzyme); Pseudomonas fluorescens [He 2010]
- H214A (site-directed mutagenesis, the mutant shows an unaltered KM but reduced catalytic efficiency with diacetyl phloroglucinol compared to the wild-type); Pseudomonas fluorescens [Frank 2014]
- H214Q (site-directed mutagenesis, mutation of a polar residue that is predicted to form hydrogen bond with the polar groups of the substrate, the mutant shows reduced activity compared to the wild-type enzyme); Pseudomonas fluorescens [He 2010]
- H270A (site-directed mutagenesis, inactive enzyme); Pseudomonas fluorescens [Frank 2014]
- H270A (site-directed mutagenesis, inactive mutant); Pseudomonas fluorescens [He 2010]
- N132A (site-directed mutagenesis, mutation of a polar residue that is predicted to form hydrogen bond with the polar groups of the substrate, the mutant shows reduced activity compared to the wild-type enzyme); Pseudomonas fluorescens [He 2010]
- Y121A (site-directed mutagenesis, mutation of a polar residue that is predicted to form hydrogen bond with the polar groups of the substrate, the mutant shows reduced activity compared to the wild-type enzyme); Pseudomonas fluorescens [He 2010]
- Y121A (site-directed mutagenesis, the mutant shows reduced KM and catalytic efficiency with diacetyl phloroglucinol compared to the wild-type); Pseudomonas fluorescens [Frank 2014]
- Y229A (site-directed mutagenesis, mutation of a polar residue that is predicted to form hydrogen bond with the polar groups of the substrate, the mutant shows reduced activity compared to the wild-type enzyme); Pseudomonas fluorescens [He 2010]
- Y229F (site-directed mutagenesis, mutation of a polar residue that is predicted to form hydrogen bond with the polar groups of the substrate, the mutant shows reduced activity compared to the wild-type enzyme); Pseudomonas fluorescens [He 2010]

Subunits:
- x * 40000, recombinant His-tagged enzyme, SDS-PAGE; Pseudomonas fluorescens [Bottiglieri 2006]
- dimer (overall structure of PhlG dimer, modeling, overview); Pseudomonas fluorescens [He 2010]
- homodimer (2 * 35000, recombinant enzyme, SDS-PAGE); Pseudomonas sp. [Saitou 2012]

Molecular weight:
- 35000 Da (2 * 35000, recombinant enzyme, SDS-PAGE); Pseudomonas sp. [Saitou 2012]
- 40000 Da (x * 40000, recombinant His-tagged enzyme, SDS-PAGE); Pseudomonas fluorescens [Bottiglieri 2006]
- 65000 Da (recombinant enzyme, gel filtration); Pseudomonas sp. [Saitou 2012]

pH optimum:
- 6; Pseudomonas sp. [Saitou 2012]
- 7 (assay at); Pseudomonas fluorescens [Bottiglieri 2006]
- 7.1 (assay at); Pseudomonas fluorescens [He 2010, Yan 2017]

pH range:
- 6-8 (10% of maximal activity at pH 7.6, inactive at pH 8.0); Pseudomonas fluorescens [Bottiglieri 2006]

Temperature optimum:
- 25 °C (assay at); Pseudomonas sp., Pseudomonas fluorescens [Saitou 2012, He 2010]
- 30 °C (assay at); Pseudomonas fluorescens [Bottiglieri 2006]

Temperature range:
- 16-42 °C (50% of maximal activity within this range, optimum at 30°C); Pseudomonas fluorescens [Bottiglieri 2006]

Thermal stability:
- 47-55 °C (purified recombinant enzyme, 50% activity remaining at 47°C, inactivation at 55°C); Pseudomonas sp. [Saitou 2012]

Stability:
- 2-mercaptoethanol or DTT is required for stability, the purified enzyme is rapidly inactivates without stabilizing compounds, the enzyme can be partially reactivated by 10 mM 2-mercaptoethanol to regain 20% of its initial activity, the enzyme is irreversibly inactivated by freezing and thawing; Pseudomonas sp. [Saitou 2012]

Crystal structure:
- purified recombinant enzyme, using a precipitant consisting of 100 mM citric acid, pH 5.0, 1.0 M lithium chloride, 8% w/v PEG 6000, X-ray diffraction structure determination and analysis at 1.87 A resolution; Mycobacteroides abscessus [Zhang 2015]
- purified wild-type and selenomethionine-labeled enzymes, hanging drop vapor diffusion technique, mixing of 0.001 ml of 20 mg/ml protein sample with an equal volume of the reservoir solution containing 20% PEG 4000, 17% isopropyl alcohol, and 0.1 M sodium citrate, pH 5.6, crystals appear in 1-2 days and reach maximum size in 1 week, at 16°C, X-ray diffraction structure determination and analysis at 2.0 A resolution, MAD phasing method, modeling; Pseudomonas fluorescens [He 2010]

Cloning:
- expressed in Escherichia coli BL21(DE3) cells; Pseudomonas fluorescens [Yan 2017]
- gene phlG, from locus phlHGFACBDEI, DNA and amino acid sequence determination and analysis, sequence comparison, recombinant expression in Escherichia coli strain XL-1 Blue; Pseudomonas sp. [Saitou 2012]
- gene phlG, located upstream of the phlACBD biosynthetic operon, between the phlF and phlH genes which encode pathway-specific regulators, genetic structure of the operon, functional recombinant expression of soluble His6-tagged enzyme in Escherichia coli strain BL21(DE3)/pME8032; Pseudomonas fluorescens [Bottiglieri 2006]
- gene phlG, recombinant expression of wild-type and mutant enzymes in Escherichia coli strain BL21(DE3) or B834 (DE3), the latter for the selenomethionine-labeled enzyme; Pseudomonas fluorescens [He 2010]
- gene phlg, sequence comparison; Pseudomonas fluorescens [Frank 2014]
- gene PSEBR_a2324, DNA and amino acid sequence determination and analysis; Pseudomonas brassicacearum [Ortet 2011]
- recombinant expression; Mycobacteroides abscessus [Zhang 2015]

Purification:
- recombinant enzyme; Mycobacteroides abscessus [Zhang 2015]
- recombinant enzyme 22fold from Escherichia coli strain XL-1 Blue to homogeneity by ammonium sulfate fractionation, gel filtration, two steps of anion exchange chromatography, and hydrophobic interaction chromatograpy; Pseudomonas sp. [Saitou 2012]
- recombinant His6-tagged enzyme from Escherichia coli strain BL21(DE3)/pME8032 by nickel affinity chromatography; Pseudomonas fluorescens [Bottiglieri 2006]
- recombinant wild-type and mutant enzymes from Escherichia coli; Pseudomonas fluorescens [He 2010]

Application:
- by degrading 2,4-diacetylphloroglucinol to mildly toxic monoacetylphloroglucinol, PhlG may help avoid accumulation of a metabolite that at high levels may become toxic to the producing bacterium, as has been observed for strains CHA0 and F11; Pseudomonas fluorescens [Bottiglieri 2006]
- agriculture (the potent antimicrobial compound 2,4-diacetylphloroglucinol is a major determinant of biocontrol activity of plant-beneficial Pseudomonas fluorescens CHA0 against root diseases caused by fungal pathogens); Pseudomonas fluorescens [Bottiglieri 2006]

Names used:
- 2,4-DAPG hydrolase; Pseudomonas fluorescens [Yan 2017]
- DAPG hydrolase; Pseudomonas fluorescens [Bottiglieri 2006]
- diacetyl phloroglucinol hydrolase; Pseudomonas fluorescens [Frank 2014]
- diacetylphloroglucinol hydrolase; Pseudomonas fluorescens [Frank 2014]
- mPhlG; Mycobacteroides abscessus [Zhang 2015]
- Phlg; Pseudomonas fluorescens, Pseudomonas sp., Pseudomonas brassicacearum [Bottiglieri 2006, Saitou 2012, He 2010, Frank 2014, Yan 2017, Mandryk-Litvinkovich 2017]
- Plgh; Pseudomonas brassicacearum [Ortet 2011]

References:
[Zhang 2015] Zhang, Z.; Jiang, Y.L.; Wu, Y.; He, Y.X. Crystallization and preliminary X-ray diffraction analysis of a putative carbon-carbon bond hydrolase from Mycobacterium abscessus 103 (2015), Acta Crystallogr. Sect. F, 71, 239-242.
[Bottiglieri 2006] Bottiglieri, M.; Keel, C. Characterization of PhlG, a hydrolase that specifically degrades the antifungal compound 2,4-diacetylphloroglucinol in the biocontrol agent Pseudomonas fluorescens CHA0 (2006), Appl. Environ. Microbiol., 72, 418-427.
[Saitou 2012] Saitou, H.; Watanabe, M.; Maruyama, K. Molecular and catalytic properties of 2,4-diacetylphloroglucinol hydrolase (PhlG) from Pseudomonas sp. YGJ3 (2012), Biosci. Biotechnol. Biochem., 76, 1239-1241.
[He 2010] He, Y.-X.; Huang, l.; Xue, Y.; Fei, X.; Teng, Y.-B.; Rubin-Pitel, S.B.; Zhao, h.; Zhou C.-Z. Crystal structure and computational analyses provide insights into the catalytic mechanism of 2,4-diacetylphloroglucinol hydrolase PhlG from Pseudomonas fluorescens (2010), J. Biol. Chem., 285, 4603-4611.
[Ortet 2011] Ortet, P.; Barakat, M.; Lalaouna,D.; Fochesato, S.; Barbe, V.; Vacherie, B.; Santaella, C.; Heulin, T.; Achouak, W. Complete genome sequence of a beneficial plant root-associated bacterium, Pseudomonas brassicacearum (2011), J. Bacteriol., 193, 3146.
[Frank 2014] Frank, A.; Siirola, E.; Kroutil, W.; Grogan, G. Mutational analysis of the C-C bond cleaving enzyme phloretin hydrolase from Eubacterium ramulus (2014), Topics Catal., 57, 376-384.
[Yan 2017] Yan, X.; Yang, R.; Zhao, R.X.; Han, J.T.; Jia, W.J.; Li, D.Y.; Wang, Y.; Zhang, N.; Wu, Y.; Zhang, L.Q.; He, Y.X. Transcriptional regulator PhlH modulates 2,4-diacetylphloroglucinol biosynthesis in response to the biosynthetic intermediate and end product (2017), Appl. Environ. Microbiol., 83, e01419-17 .
[Someya 2007] Someya, N.; Tsuchiya, K.; Yoshida, T.; Noguchi, M.; Akutsu, K.; Sawada, H. Co-inoculation of an antibiotic-producing bacterium and a lytic enzyme-producing bacterium for the biocontrol of tomato wilt caused by Fusarium oxysporum f. sp. lycopersici (2007), Biocontrol. Sci., 12, 1-6 .
[Mandryk-Litvinkovich 2017] Mandryk-Litvinkovich, M.; Muratova, A.; Nosonova, T.; Evdokimova, O.; Valentovich, L.; Titok, M.; Kolomiets, E. Molecular genetic analysis of determinants defining synthesis of 2,4-diacetylphloroglucinol by Pseudomonas brassicacearum BIM B-446 bacteria (2017), Appl. Biochem. Microbiol., 53, 31-39 .